A KEGG ortholog group

Functional classification
- KEGG Orthology (KO) > Not Included in Pathway or Brite > Poorly characterized > General function prediction only

Name of this ortholog: chitin-binding protein
KEGG ortholog K03933
Symbol: cpbD

Genes in model organisms
- Pseudomonas aeruginosa PAO1: cbpD

Cross-references
- COG: COG3397
- GO: 0008061
- CAZy: AA10 CBM73

References
- Folders J et al. Identification of a chitin-binding protein secreted by Pseudomonas aeruginosa. J Bacteriol 182:1257-63 (2000) doi:10.1128/JB.182.5.1257-1263.2000
